Organism: Homo sapiens

Regulation collected from pathway and interaction resources:
- CDK11A (Cyclin-dependent kinase 11A) activates [this gene product] [PhosphoSite, SIGNOR, iPTMnet; PMID 21078675]
- CDK7 (Cyclin-dependent kinase 7) activates [this gene product] [HPRD, PhosphoSite, SIGNOR, dbPTM, iPTMnet, phosphoELM; PMID 16327805]
- CHEK2 (Serine/threonine-protein kinase Chk2) activates [this gene product] [PhosphoSite, SIGNOR, iPTMnet; PMID 23178491]
- ETS1 (Protein C-ets-1) induces transcription of [this gene product] [ExTRI, NTNU.Curated, TFactS, DoRothEA confidence D; PMID 15087126, 15656972]
- ESR1 (Estrogen receptor) regulates transcription of [this gene product] [HTRIdb; PMID 18414489]
- NFE2L1 (Endoplasmic reticulum membrane sensor NFE2L1) induces transcription of [this gene product] [TRRUST, DoRothEA confidence D; PMID 12115485]
- Phosphorylation at Thr370 by CDK11A [PhosphoSite]
- Phosphorylation at Ser482 by CDK7 [dbPTM; PMID 16327805]
- Phosphorylation at Thr488 by CDK7 [dbPTM; PMID 16327805]
- Phosphorylation at Thr595 by CDK7 [PhosphoSite, SIGNOR; PMID 16327805]
- Phosphorylation at Thr726 by CDK11A [SIGNOR; PMID 21078675]
- Phosphorylation at Ser752 by CHEK2 [PhosphoSite]
- Binding partners, no direction known: [this gene product] [HINT, NetPath; PMID 14511641, 21078675, 36327972, 17698582]; KAT7 [DOMINO, HINT, HPRD, IntAct, Lit-BM-17, SPIKE; PMID 15963510, 21988832]

Intercellular roles and location: intracellular, receptor
NetPath pathways: Androgen receptor (AR)

Target: CDK11B
Identifier: P21127
Protein name: Cyclin-dependent kinase 11B